# Sodium iodide symporter, sodium-dependent multivitamin transporter and sodium-coupled monocarboxylate transporters
Organism: Homo sapiens
Source: scConnect, family

Members (4):
SLC5A12, SLC5A5, SLC5A6, SLC5A8